Pathway: iron-sulfur cluster biosynthesis
Organism: Acinetobacter baumannii (strain ACICU)

Class: Cofactor biosynthesis

Member: Cysteine desulfurase IscS, gene iscS (ACICU_01659), UniProt B2HZI5, EC 2.8.1.7
  (sulfur carrier)-H + L-cysteine = (sulfur carrier)-SH + L-alanine [RHEA:43892]
  Cofactors: pyridoxal 5'-phosphate
  Location: Cytoplasm
  Evidence for the pathway: by sequence model
